EC 3.8.1.7: 4-chlorobenzoyl-CoA dehalogenase (BRENDA) (part 1 of 2)
Reaction: 4-chlorobenzoyl-CoA + H2O = 4-hydroxybenzoyl CoA + chloride
Class: Hydrolases > Acting on halide bonds > In carbon-halide compounds
Synonyms: 4-CBA-CoA dehalogenase, 4-CBCoA dehalogenase, 4-CBS-CoA dehalogenase, 4-chlorobenzoate-CoA-dehalogenase, 4-chlorobenzoate-coenzyme A dehalogenase, 4-chlorobenzoyl CoA dehalogenase, 4-chlorobenzoyl-CoA dehalogenase, 4-chlorobenzoyl-coenzyme A dehalogenase, CHD, dehalogenase, 4-chlorobenzoyl coenzyme A, dehalogenase, 4-chlorobenzoyl coenzyme A (Pseudomonas strain CBS-3 clone pMMB22 reduced), FcbB
KEGG pathways: Microbial metabolism in diverse environments
MetaCyc pathways: 4-chlorobenzoate degradation

Chang, K.H.; Liang, P.H.; Beck, W.; Scholten, J.D.; Dunaway-Mariano, D. Isolation and characterization of the three polypeptide components of 4-chlorobenzoate dehalogenase from Pseudomonas sp. strain CBS-3 (1992), Biochemistry, 31, 5605-5610.
Organisms: Pseudomonas sp., Pseudomonas sp. CBS-3
Substrates and products: 4-chlorobenzoyl-CoA + H2O -> 4-hydroxybenzoyl-CoA + chloride [Pseudomonas sp., Pseudomonas sp. CBS-3]
KM: 0.015 mM for 4-chlorobenzoyl-CoA [Pseudomonas sp.]
kcat: 0.3 s-1 for 4-chlorobenzoyl-CoA [Pseudomonas sp.]
Subunits: tetramer (4 * 29847, calculation from nucleotide sequence) [Pseudomonas sp.]; tetramer (4 * 31000, SDS-PAGE) [Pseudomonas sp.]
Molecular weight: 29847 Da (4 * 29847, calculation from nucleotide sequence) [Pseudomonas sp.]; 31000 Da (4 * 31000, SDS-PAGE) [Pseudomonas sp.]; 122000 Da (gel filtration) [Pseudomonas sp.]
Cloning: expression in Escherichia coli [Pseudomonas sp.]

Dunaway-Mariano, D.; Babbitt, P.C. On the origins and functions of the enzymes of the 4-chlorobenzoate to 4-hydroxybenzoate converting pathway (1994), Biodegradation, 5, 259-276.
Organisms: Arthrobacter sp., Arthrobacter sp. 4-CB1, Pseudomonas sp. CBS-3, Pseudomonas sp., Arthrobacter sp. SU / DSM 20407
Protein: recombinant enzyme expressed in Escherichia coli [Pseudomonas sp.]
Substrates and products: 2,4-dichlorobenzoyl-CoA + H2O -> ? [Pseudomonas sp., Pseudomonas sp. CBS-3]; 3,4-dichlorobenzoyl-CoA + H2O -> ? [Pseudomonas sp.]; 4-bromobenzoyl-CoA + H2O -> 4-hydroxybenzoyl-CoA + bromide [Pseudomonas sp., Arthrobacter sp., Arthrobacter sp. SU / DSM 20407, Arthrobacter sp. 4-CB1, Pseudomonas sp. CBS-3]; 4-chloro-2-nitrobenzoyl-CoA + H2O -> ? [Pseudomonas sp.]; 4-chloro-3-nitrobenzoyl-CoA + H2O -> ? [Pseudomonas sp.]; 4-chlorobenzoyl-CoA + H2O -> 4-hydroxybenzoyl-CoA + chloride [Pseudomonas sp., Arthrobacter sp., Arthrobacter sp. SU / DSM 20407, Arthrobacter sp. 4-CB1, Pseudomonas sp. CBS-3]; 4-iodobenzoyl-CoA + H2O -> 4-hydroxybenzoyl-CoA + iodide [Pseudomonas sp., Arthrobacter sp., Arthrobacter sp. SU / DSM 20407, Arthrobacter sp. 4-CB1, Pseudomonas sp. CBS-3]
Inhibitors (-): 4-Chlorobenzoate [Pseudomonas sp.]; benzoyl-CoA [Pseudomonas sp.]; CoA [Pseudomonas sp.]
KM: 0.0037 mM for 4-chlorobenzoyl-CoA [Pseudomonas sp.]; 0.0042 mM for 4-bromobenzoyl-CoA [Pseudomonas sp.]; 0.0055 mM for 4-chloro-3-nitrobenzoyl-CoA [Pseudomonas sp.]; 0.0065 mM for 4-iodobenzoyl-CoA [Pseudomonas sp.]; 0.0104 mM for 2,4-dichlorobenzoyl-CoA [Pseudomonas sp.]; 0.03 mM for 4-chloro-2-nitrobenzoyl-CoA [Pseudomonas sp.]; 0.034 mM for 4-chlorobenzoyl-CoA [Arthrobacter sp.]; 0.042 mM for 3,4-dichlorobenzoyl-CoA [Pseudomonas sp.]
kcat: 0.052 s-1 for 3,4-dichlorobenzoyl-CoA [Pseudomonas sp.]; 0.063 s-1 for 4-chloro-2-nitrobenzoyl-CoA [Pseudomonas sp.]; 0.511 s-1 for 2,4-dichlorobenzoyl-CoA [Pseudomonas sp.]; 1.1 s-1 for 4-iodobenzoyl-CoA [Pseudomonas sp.]; 1.4 s-1 for 4-bromobenzoyl-CoA [Pseudomonas sp.]
Subunits: tetramer (4 * 30000) [Pseudomonas sp., Arthrobacter sp.]
Molecular weight: 12000 Da [Pseudomonas sp., Arthrobacter sp.]; 30000 Da (4 * 30000) [Pseudomonas sp., Arthrobacter sp.]

Crooks, G.P.; Copley, S.D. Purification and characterization of 4-chlorobenzoyl CoA dehalogenase from Arthrobacter sp. strain 4-CB1 (1994), Biochemistry, 33, 11645-11649.
Organisms: Arthrobacter sp., Arthrobacter sp. 4-CB1
Substrates and products: 4-bromobenzoyl-CoA + H2O -> 4-hydroxybenzoyl-CoA + bromide [Arthrobacter sp., Arthrobacter sp. 4-CB1]; 4-chlorobenzoyl-CoA + H2O -> 4-hydroxybenzoyl-CoA + chloride [Arthrobacter sp., Arthrobacter sp. 4-CB1]; 4-fluorobenzoyl-CoA + H2O -> 4-hydroxybenzoyl-CoA + fluoride (weak activity) [Arthrobacter sp., Arthrobacter sp. 4-CB1]; 4-iodobenzoyl-CoA + H2O -> 4-hydroxybenzoyl-CoA + iodide [Arthrobacter sp., Arthrobacter sp. 4-CB1]; no activity with 3-chlorobenzoyl-CoA and 2-chlorobenzoyl-CoA [Arthrobacter sp., Arthrobacter sp. 4-CB1]
KM: 0.014 mM for 4-iodobenzoyl-CoA [Arthrobacter sp.]; 0.034 mM for 4-chlorobenzoyl-CoA [Arthrobacter sp.]; 0.036 mM for 4-bromobenzoyl-CoA [Arthrobacter sp.]; 0.04 mM for 4-fluorobenzoyl-CoA [Arthrobacter sp.]; 0.075 mM for 4-fluorobenzoyl-CoA [Arthrobacter sp.]
kcat: 0.003 s-1 for 4-fluorobenzoyl-CoA [Arthrobacter sp.]; 1.3 s-1 for 4-chlorobenzoyl-CoA [Arthrobacter sp.]; 2 s-1 for 4-iodobenzoyl-CoA [Arthrobacter sp.]; 2.4 s-1 for 4-bromobenzoyl-CoA [Arthrobacter sp.]
pH optimum: 8 [Arthrobacter sp.]
pH stability: 6.5 (irreversible inactivation below) [Arthrobacter sp.]; 6.5-10 (4°C, 4 h, stable) [Arthrobacter sp.]

Liang, P.H.; Yang, G.; Dunaway-Mariano, D. Specificity of 4-chlorobenzoyl coenzyme A dehalogenase catalyzed dehalogenation of halogenated aromatics (1993), Biochemistry, 32, 12245-12250.
Organisms: Pseudomonas sp., Pseudomonas sp. CBS-3
Protein: recombinant enzyme expressed in Escherichia coli [Pseudomonas sp.]
Substrates and products: 2,4-dichlorobenzoyl-CoA + H2O -> ? [Pseudomonas sp., Pseudomonas sp. CBS-3]; 3,4-dichlorobenzoyl-CoA + H2O -> ? [Pseudomonas sp., Pseudomonas sp. CBS-3]; 4-bromobenzoyl-CoA + H2O -> 4-hydroxybenzoyl-CoA + bromide [Pseudomonas sp., Pseudomonas sp. CBS-3]; 4-chloro-2-nitrobenzoyl-CoA + H2O -> ? [Pseudomonas sp.]; 4-chloro-3-methylbenzoyl-CoA + H2O -> ? [Pseudomonas sp.]; 4-chloro-3-nitrobenzoyl-CoA + H2O -> ? [Pseudomonas sp.]; 4-chlorobenzoyl-CoA + H2O -> 4-hydroxybenzoyl-CoA + chloride [Pseudomonas sp., Pseudomonas sp. CBS-3]; 4-chlorobenzoyl-CoA + H2O -> 4-hydroxybenzoyl CoA + chloride [Pseudomonas sp.]; 4-iodobenzoyl-CoA + H2O -> 4-hydroxybenzoyl-CoA + iodide [Pseudomonas sp., Pseudomonas sp. CBS-3]
Inhibitors (-): 4-Chlorobenzoate [Pseudomonas sp.]; benzoyl-CoA [Pseudomonas sp.]; CoA [Pseudomonas sp.]
KM: 0.0037 mM for 4-chlorobenzoyl-CoA [Pseudomonas sp.]; 0.0042 mM for 4-bromobenzoyl-CoA [Pseudomonas sp.]; 0.0055 mM for 4-chloro-3-nitrobenzoyl-CoA [Pseudomonas sp.]; 0.0065 mM for 4-iodobenzoyl-CoA [Pseudomonas sp.]; 0.0104 mM for 2,4-dichlorobenzoyl-CoA [Pseudomonas sp.]; 0.03 mM for 4-chloro-2-nitrobenzoyl-CoA [Pseudomonas sp.]; 0.042 mM for 3,4-dichlorobenzoyl-CoA [Pseudomonas sp.]; 0.075 mM for 4-chloro-3-methylbenzoyl-CoA [Pseudomonas sp.]
kcat: 0.052 s-1 for 3,4-dichlorobenzoyl-CoA [Pseudomonas sp.]; 0.063 s-1 for 4-chloro-2-nitrobenzoyl-CoA [Pseudomonas sp.]; 0.511 s-1 for 2,4-dichlorobenzoyl-CoA [Pseudomonas sp.]; 0.6 s-1 for 4-chlorobenzoyl-CoA (multiple turnovers) [Pseudomonas sp.]; 1.1 s-1 for 4-iodobenzoyl-CoA [Pseudomonas sp.]; 1.4 s-1 for 4-bromobenzoyl-CoA [Pseudomonas sp.]; 2 s-1 for 4-chlorobenzoyl-CoA (single turnover) [Pseudomonas sp.]

Taylor, K.L.; Xiang, H.; Liu, R.Q.; Yang, G.; Dunaway-Mariano, D. Investigation of substrate activation by 4-chlorobenzoyl-coenzyme A dehalogenase (1997), Biochemistry, 36, 1349-1361.
Organisms: Pseudomonas sp., Pseudomonas sp. CBS-3
Protein: wild-type and mutant enzymes D145A, H90Q, W137F, W89F, W89Y, F64L, F82L, G114A [Pseudomonas sp.]
Variants: D145A (mutant enzymes D145A and H90Q show no catalytic activity, but no effect on ligand binding or the induction of the red shift in the benzoyl ring absorption) [Pseudomonas sp.]; F64L (The mutant enzymes F64L, F82L, W89F retain substantial catalytic activity the ability to induce the red shift) [Pseudomonas sp.]; F82L (The mutant enzymes F64L, F82L, W89F retain substantial catalytic activity the ability to induce the red shift) [Pseudomonas sp.]; G114A (The G114A mutant is strongly inhibited in both substrate binding and activation) [Pseudomonas sp.]; H90Q (mutant enzymes D145A and H90Q show no catalytic activity, but no effect on ligand binding or the induction of the red shift in the benzoyl ring absorption) [Pseudomonas sp.]; W89F (The mutant enzymes F64L, F82L, W89F retain substantial catalytic activity the ability to induce the red shift) [Pseudomonas sp.]; W89Y (The W89Y mutant is inhibited in catalysis and ligand binding) [Pseudomonas sp.]

Benning, M.M.; Taylor, K.L.; Liu, R.Q.; Yang, G.; Xiang, H.; Wesenberg, G.; Dunaway-Mariano, D.; Holden, H.M. Structure of 4-chlorobenzoyl coenzyme A dehalogenase determined to 1.8 A resolution: an enzyme catalyst generated via adaptive mutation (1996), Biochemistry, 35, 8103-8109.
Organisms: Pseudomonas sp., Pseudomonas sp. CBS-3
Protein: A5JTM5 [Pseudomonas sp., Pseudomonas sp. CBS-3]
Reaction and mechanism: 4-chlorobenzoyl-CoA + H2O = 4-hydroxybenzoyl CoA + chloride (Asp145 provides the side-chain carboxylate group that adds to form the Meisenheimer intermediate and His90 serves as the general base in the subsequent hydrolysis step) [Pseudomonas sp.]
Crystal structure: three-dimensional structure [Pseudomonas sp.]

Löffler, F.; Lingens, F.; Muller, R. Dehalogenation of 4-chlorobenzoate. Characterisation of 4-chlorobenzoyl-coenzyme A dehalogenase from Pseudomonas sp. CBS3 (1995), Biodegradation, 6, 203-212.
Organisms: Pseudomonas sp., Pseudomonas sp. CBS-3
Substrates and products: 4-bromobenzoyl-CoA + H2O -> 4-hydroxybenzoyl-CoA + bromide [Pseudomonas sp., Pseudomonas sp. CBS-3]; 4-chlorobenzoyl-CoA + H2O -> 4-hydroxybenzoyl-CoA + chloride [Pseudomonas sp., Pseudomonas sp. CBS-3]; 4-fluorobenzoyl-CoA + H2O -> 4-hydroxybenzoyl-CoA + fluoride (no activity) [Pseudomonas sp., Pseudomonas sp. CBS-3]; 4-iodobenzoyl-CoA + H2O -> 4-hydroxybenzoyl-CoA + iodide [Pseudomonas sp., Pseudomonas sp. CBS-3]
Inhibitors (-): 5,5'-dithiobis(2-nitrobenzoate) [Pseudomonas sp.]; Ag+ (5 mM) [Pseudomonas sp.]; Co2+ (5 mM) [Pseudomonas sp.]; Cu2+ (5 mM) [Pseudomonas sp.]; Fe2+ (5 mM) [Pseudomonas sp.]; Mn2+ (5 mM) [Pseudomonas sp.]; Ni2+ (5 mM) [Pseudomonas sp.]; SDS (1 mM, 80% inhibition) [Pseudomonas sp.]; Zn2+ (5 mM) [Pseudomonas sp.]
KM: 0.0024-0.0027 mM for 4-chlorobenzoyl-CoA [Pseudomonas sp.]
kcat: 5 s-1 for 4-chlorobenzoyl-CoA [Pseudomonas sp.]
Specific activity: 2.25 µmol/min/mg [Pseudomonas sp.]
Subunits: multimer (x * 31000, the enzyme is active in tetrameric, octameric and higher multimeric forms, SDS-PAGE) [Pseudomonas sp.]; octamer (8 * 31000, the enzyme is active in tetrameric, octameric and higher multimeric forms, SDS-PAGE) [Pseudomonas sp.]; tetramer (4 * 31000, the enzyme is active in tetrameric, octameric and higher multimeric forms, SDS-PAGE) [Pseudomonas sp.]
Molecular weight: 12000 Da (gel filtration) [Pseudomonas sp.]; 31000 Da (4 * 31000, the enzyme is active in tetrameric, octameric and higher multimeric forms, SDS-PAGE) [Pseudomonas sp.]; 31000 Da (8 * 31000, the enzyme is active in tetrameric, octameric and higher multimeric forms, SDS-PAGE) [Pseudomonas sp.]; 31000 Da (x * 31000, the enzyme is active in tetrameric, octameric and higher multimeric forms, SDS-PAGE) [Pseudomonas sp.]
pH optimum: 10 [Pseudomonas sp.]
pH range: 9-11.5 (about 50% of maximal activity at pH 9.0 and at pH 11.5) [Pseudomonas sp.]
Temperature optimum: 60 °C [Pseudomonas sp.]
Temperature range: 30-65 °C (about 60% of maximal activity at 30°C and at 65°C) [Pseudomonas sp.]
pH stability: 4.5 (10 min, complete loss of activity) [Pseudomonas sp.]; 6 (60 min, 10% loss of activity) [Pseudomonas sp.]; 6.5-11 (60 min, stable) [Pseudomonas sp.]; 11.5 (60 min, 10% loss of activity) [Pseudomonas sp.]; 12 (10 min, complete loss of activity) [Pseudomonas sp.]
Thermal stability: 50 °C (15 min, stable) [Pseudomonas sp.]; 60 °C (15 min, 30% loss of activity) [Pseudomonas sp.]; 65 °C (15 min, complete loss of activity) [Pseudomonas sp.]
Stability: pure enzyme is completely inactive after a single freeze and thawing cycle [Pseudomonas sp.]
Storage: -20°C, impure preparations, stable for several months [Pseudomonas sp.]

Yang, G.; Liang, P.H.; Dunaway-Mariano, D. Evidence for nucleophilic catalysis in the aromatic substitution reaction catalyzed by 4-chlorobenzoyl-coenzyme A dehalogenase (1994), Biochemistry, 33, 8527-8531.
Organisms: Pseudomonas sp.
Reaction and mechanism: 4-chlorobenzoyl-CoA + H2O = 4-hydroxybenzoyl CoA + chloride (formation of an aryl intermediate)

Yang, G.; Liu, R.Q.; Taylor, K.L.; Xiang, H.; Price, J.; Dunaway-Mariano, D. Identification of active site residues essential to 4-chlorobenzoyl-coenzyme A dehalogenase catalysis by chemical modification and site directed mutagenesis (1996), Biochemistry, 35, 10879-10885.
Organisms: Pseudomonas sp.
Protein: recombinant enzyme expressed in Escherichia coli
Reaction and mechanism: 4-chlorobenzoyl-CoA + H2O = 4-hydroxybenzoyl CoA + chloride (it is proposed that Asp125 functions as the active site nucleophile, that Trp137 serves as a hydrogen bond donor to the Asp145 carbonyl group , and that His90 serves to deprotonate the bound H2O molecule)
Inhibitors (-): diethyl dicarbonate (activity is fully regained by subsequent treatment with hydroxylamine); N-bromosuccinimide
Variants: H81Q (mutant enzymes H81Q, W137F and H90Q show significant loss in catalytic activity); H94Q (The mutant enzymes H94Q, H208Q, and W179F have a catalytic activity comparable to the wild-type enzyme); W137F (mutant enzymes H81Q, W137F and H90Q show significant loss in catalytic activity)

Crooks, G.P.; Xu, L.; Barkley, R.M.; Copley, S.D. Exploration of possible mechanisms for 4-chlorobenzoyl CoA dehalogenase: evidence for an aryl-enzyme intermediate (1995), J. Am. Chem. Soc., 117, 10791-10798.
Organisms: Arthrobacter sp., Arthrobacter sp. 4-CB1
Reaction and mechanism: 4-chlorobenzoyl-CoA + H2O = 4-hydroxybenzoyl CoA + chloride (formation of an aryl-enzyme intermediate that is converted to a hydroxamic acid upon attack by hydroxylamine. The dehalogenation appears to occur via an SNAr mechanism) [Arthrobacter sp.]

Zhang, W.; Wei, Y.; Luo, L.; Taylor, K.L.; Yang, G.; Dunaway-Mariano, D.; Benning, M.M.; Holden, H.M. Histidine 90 function in 4-chlorobenzoyl-coenzyme A dehalogenase catalysis (2001), Biochemistry, 40, 13474-13482.
Organisms: Pseudomonas sp.
Protein: A5JTM5
Reaction and mechanism: 4-chlorobenzoyl-CoA + H2O = 4-hydroxybenzoyl CoA + chloride (specific for dehalogenation at the 4-position, can dehalogenate substrates bearing fluorine, chlorine, bromine and iodine in the 4-position, mechanism, attack of Asp145 on the C(4) of the substrates' benzoyl ring to form a Meisenheimer intermediate, followed by expulsion of chloride ion to form an arylated enzyme intermediate, and ester hydrolysis to form 4-hydroxybenzoyl-CoA, active site residue His90 is involved and important for the regeneration of the active enzyme)
Natural substrates and products: 4-chlorobenzoyl-CoA + H2O -> 4-hydroxybenzoyl-CoA + chloride
KM: kinetics
kcat: turnover rates for dormations of intermediates, wildtype and mutant; 0.0002 s-1 for 4-chlorobenzoyl-CoA (multiple turnovers, mutant H90Q, pH 7.5, 25°C); 0.016 s-1 for 4-chlorobenzoyl-CoA (single turnover, mutant H90Q, pH 7.5, 25°C); 0.7 s-1 for 4-chlorobenzoyl-CoA (multiple turnovers, wild-type enzyme, pH 7.5, 25°C); 2.3 s-1 for 4-chlorobenzoyl-CoA (single turnover, wild-type enzyme, pH 7.5, 25°C)
Specific activity: 1.5 µmol/min/mg (purified wild-type enzyme)
Variants: H90Q (site-directed mutagenesis, exchange of the active site H90, reduced formation of arylated enzyme intermediate, and 154fold reduction of arylated enzyme intermediate hydrolysis, active site structure)
pH optimum: 7.5 (assay at)
Temperature optimum: 25 °C (assay at)
Crystal structure: purified recombinant mutant H90Q complexed with the substrate, 8% PEG 8000, 0.2 M potassium chloride, 50 mM CHES, pH 9.0, 5 mM NaN3, 4 °C, X-ray diffraction structure determination and analysis at 1.8 A resolution
Names used: 4-CBA-CoA dehalogenase; 4-chlorobenzoyl-coenzyme A dehalogenase

Luo, L.; Taylor, K.L.; Xiang, H.; Wei, Y.; Zhang, W.; Dunaway-Mariano, D. Role of active site binding interactions in 4-chlorobenzoyl-coenzyme A dehalogenase catalysis (2001), Biochemistry, 40, 15684-15692.
Organisms: Pseudomonas sp.
Reaction and mechanism: 4-chlorobenzoyl-CoA + H2O = 4-hydroxybenzoyl CoA + chloride (specific for dehalogenation at the 4-position, can dehalogenate substrates bearing fluorine, chlorine, bromine and iodine in the 4-position, multistep mechanism, attack of Asp145 on the C(4) of the substrates' benzoyl ring to form a Meisenheimer intermediate, followed by expulsion of chloride ion to form an arylated enzyme intermediate, and ester hydrolysis to form 4-hydroxybenzoyl-CoA, active site structure)
Natural substrates and products: 4-chlorobenzoyl-CoA + H2O -> 4-hydroxybenzoyl-CoA + chloride (degradation in soil, pathway overview)
Substrates and products: 4-bromophenacyl-CoA + H2O -> 4-hydroxyphenacyl-CoA + bromide; 4-chlorobenzoyl-3'-dephospho-CoA + H2O -> 4-hydroxybenzoyl-3'-dephospho-CoA + chloride; 4-chlorobenzoyl-CoA + H2O -> 4-hydroxybenzoyl-CoA + chloride; 4-chlorobenzoyl-dithio-CoA + H2O -> 4-hydroxybenzoyl-dithio-CoA + chloride; 4-chlorobenzoyl-epsilon-CoA + H2O -> 4-hydroxybenzoyl-epsilon-CoA + chloride; 4-chlorobenzoyl-pantetheine + H2O -> 4-hydroxybenzoyl-pantetheine + chloride (very low activity); 4-chlorobenzoyl-pantetheine phosphate + H2O -> 4-hydroxybenzoyl-pantetheine phosphate + chloride
Inhibitors (-): 3'-AMP (weak inhibitor); 3'-dephospho-CoA; 4-Chlorobenzoate (poor inhibitor); 4-chlorobenzoyl-coenzyme A (competitive); 4-hydroxybenzoyl-3'-dephospho-CoA (competitive); 4-hydroxybenzoyl-CoA (competitive); 4-hydroxybenzoyl-dithio-CoA (competitive); 4-methylbenzoyl-3'-dephospho-CoA (competitive); 4-methylbenzoyl-CoA (competitive); 5'-ADP (weak inhibitor); 5'-AMP (weak inhibitor); adenosine (weak inhibitor); adenosine 3',5'-bisphosphate (weak inhibitor); ATP (weak inhibitor); CoA (feedback inhibition); diphosphate (weak inhibitor)
Ki: 0.0017 mM for 4-hydroxybenzoyl-CoA (mutant R257K, pH 7.5, 25°C); 0.0024 mM for 4-hydroxybenzoyl-CoA (mutant R24K, pH 7.5, 25°C); 0.0025 mM for 4-hydroxybenzoyl-CoA (wild-type enzyme, pH 7.5, 25°C); 0.0031 mM for 4-methylbenzoyl-CoA (mutant R257K, pH 7.5, 25°C); 0.0042 mM for 4-methylbenzoyl-CoA (wild-type enzyme, pH 7.5, 25°C); 0.0062 mM for 4-hydroxybenzoyl-CoA (mutant R67K, pH 7.5, 25°C); 0.011 mM for 4-methylbenzoyl-CoA (mutant R24K, pH 7.5, 25°C); 0.0165 mM for 4-hydroxybenzoyl-CoA (mutant R24L, pH 7.5, 25°C); 0.019 mM for 4-hydroxybenzoyl-CoA (mutant R257L, pH 7.5, 25°C); 0.022 mM for 4-methylbenzoyl-3'-dephospho-CoA (wild-type enzyme, pH 7.5, 25°C); 0.04 mM for 4-hydroxybenzoyl-CoA (mutant G113A, pH 7.5, 25°C); 0.044 mM for 4-methylbenzoyl-CoA (mutant G113A, pH 7.5, 25°C); 0.046 mM for 4-methylbenzoyl-CoA (mutant R24L, pH 7.5, 25°C); 0.05-0.1 mM for 4-hydroxybenzoyl-CoA (mutant G114A, pH 7.5, 25°C); 0.051 mM for 4-methylbenzoyl-CoA (mutant R67K, pH 7.5, 25°C); 0.055 mM for 4-chlorobenzoyl-coenzyme A (wild-type enzyme, pH 7.5, 25°C); 0.069 mM for 4-hydroxybenzoyl-dithio-CoA (wild-type enzyme, pH 7.5, 25°C); 0.072 mM for 4-methylbenzoyl-CoA (mutant R257L, pH 7.5, 25°C); 0.09 mM for CoA (mutant R257K, pH 7.5, 25°C); 0.14 mM for CoA (wild-type enzyme, pH 7.5, 25°C); 0.25 mM for CoA (mutant R24K, pH 7.5, 25°C); 0.52 mM for CoA (mutant R67K, pH 7.5, 25°C); 0.66 mM for CoA (mutant R24L, pH 7.5, 25°C); 0.77 mM for 3'-dephospho-CoA (wild-type enzyme, pH 7.5, 25°C); 2.4 mM for CoA (mutant R257L, pH 7.5, 25°C); 4.2 mM for 5'-ADP (wild-type enzyme, pH 7.5, 25°C); 21 mM for 4-Chlorobenzoate (wild-type enzyme, pH 7.5, 25°C)
KM: kinetics; 0.0037 mM for 4-chlorobenzoyl-CoA (wild-type enzyme, pH 7.5, 25°C); 0.0052 mM for 4-chlorobenzoyl-CoA (mutant F64A, pH 7.5, 25°C); 0.0058 mM for 4-chlorobenzoyl-CoA (mutant R257K, pH 7.5, 25°C); 0.0069 mM for 4-chlorobenzoyl-CoA (mutant R67K, pH 7.5, 25°C); 0.014 mM for 4-chlorobenzoyl-CoA (mutant G113A, pH 7.5, 25°C); 0.02 mM for 4-chlorobenzoyl-3'-dephospho-CoA (wild-type enzyme, pH 7.5, 25°C); 0.021 mM for 4-chlorobenzoyl-CoA (mutant R24K, pH 7.5, 25°C); 0.024 mM for 4-bromophenacyl-CoA (wild-type enzyme, pH 7.5, 25°C); 0.033 mM for 4-chlorobenzoyl-dithio-CoA (wild-type enzyme, pH 7.5, 25°C); 0.041 mM for 4-chlorobenzoyl-CoA (mutant R24L, pH 7.5, 25°C); 0.07 mM for 4-chlorobenzoyl-CoA (mutant R257L, pH 7.5, 25°C); 0.07 mM for 4-chlorobenzoyl-pantetheine (wild-type enzyme, pH 7.5, 25°C, in presence of 1 mM 5'-ADP); 0.11 mM for 4-chlorobenzoyl-CoA (mutant G114A, pH 7.5, 25°C); 0.31 mM for 4-chlorobenzoyl-epsilon-CoA (wild-type enzyme, pH 7.5, 25°C); 0.44 mM for 4-chlorobenzoyl-pantetheine phosphate (wild-type enzyme, pH 7.5, 25°C); 2 mM for 4-chlorobenzoyl-pantetheine (above, wild-type enzyme, pH 7.5, 25°C)
kcat: 0.00001 s-1 for 4-chlorobenzoyl-CoA (below, mutant F64P, pH 7.5, 25°C); 0.001 s-1 for 4-chlorobenzoyl-pantetheine (about, wild-type enzyme, pH 7.5, 25°C); 0.002 s-1 for 4-chlorobenzoyl-CoA (mutant G114A, pH 7.5, 25°C); 0.003 s-1 for 4-chlorobenzoyl-dithio-CoA (wild-type enzyme, pH 7.5, 25°C); 0.005 s-1 for 4-chlorobenzoyl-CoA (mutant G113A, pH 7.5, 25°C); 0.007 s-1 for 4-chlorobenzoyl-epsilon-CoA (wild-type enzyme, pH 7.5, 25°C); 0.03 s-1 for 4-bromophenacyl-CoA (wild-type enzyme, pH 7.5, 25°C); 0.03 s-1 for 4-chlorobenzoyl-CoA (mutant F64A, pH 7.5, 25°C); 0.051 s-1 for 4-chlorobenzoyl-pantetheine phosphate (wild-type enzyme, pH 7.5, 25°C); 0.056 s-1 for 4-chlorobenzoyl-pantetheine (wild-type enzyme, pH 7.5, 25°C, in presence of 1 mM 5'-ADP); 0.14 s-1 for 4-chlorobenzoyl-CoA (mutant R257L, pH 7.5, 25°C); 0.33 s-1 for 4-chlorobenzoyl-CoA (mutant R24L, pH 7.5, 25°C); 0.38 s-1 for 4-chlorobenzoyl-CoA (mutant R67K, pH 7.5, 25°C); 0.45 s-1 for 4-chlorobenzoyl-3'-dephospho-CoA (wild-type enzyme, pH 7.5, 25°C); 0.55 s-1 for 4-chlorobenzoyl-CoA (mutant R257K, pH 7.5, 25°C); 0.6 s-1 for 4-chlorobenzoyl-CoA (wild-type enzyme, pH 7.5, 25°C); 0.95 s-1 for 4-chlorobenzoyl-CoA (mutant R24K, pH 7.5, 25°C)
Variants: F64A (site-directed mutagenesis, decreased kcat and slightly increased Km compared to the wild-type enzyme); F64P (site-directed mutagenesis, highly decreased kcat compared to the wild-type enzyme, nearly inactive); G113A (site-directed mutagenesis, decreased kcat and increased Km compared to the wild-type enzyme); R24K (site-directed mutagenesis, increased kcat and increased Km compared to the wild-type enzyme); R24L (site-directed mutagenesis, decreased kcat and increased Km compared to the wild-type enzyme); R257K (site-directed mutagenesis, slightly decreased kcat and slightly increased Km compared to the wild-type enzyme); R257L (site-directed mutagenesis, decreased kcat and increased Km compared to the wild-type enzyme); R67K (site-directed mutagenesis, decreased kcat and slightly increased Km compared to the wild-type enzyme); R67L (site-directed mutagenesis, expression in inclusion bodies)
pH optimum: 7.5 (assay at)
Temperature optimum: 25 °C (assay at)
Cloning: expression of wild-type and mutant enzymes in Escherichia coli
Names used: 4-CBA-CoA dehalogenase; 4-chlorobenzoyl-coenzyme A dehalogenase

Dong, J.; Lu, X.; Wei, Y.; Luo, L.; Dunaway-Mariano, D.; Carey, P.R. The strength of dehalogenase-substrate hydrogen bonding correlates with the rate of Meisenheimer intermediate formation (2003), Biochemistry, 42, 9482-9490.
Organisms: Pseudomonas sp., Pseudomonas sp. CBS-3
Reaction and mechanism: 4-chlorobenzoyl-CoA + H2O = 4-hydroxybenzoyl CoA + chloride (specific for dehalogenation at the 4-position, can dehalogenate substrates bearing fluorine, chlorine, bromine and iodine in the 4-position, mechanism, Asp145 acts as a nucleophil on the C(4) of the substrates' benzoyl ring to form a Meisenheimer intermediate, followed by expulsion of chloride ion to form an arylated enzyme intermediate, and ester hydrolysis to form 4-hydroxybenzoyl-CoA, active site structure) [Pseudomonas sp.]
Natural substrates and products: 4-chlorobenzoyl-CoA + H2O -> 4-hydroxybenzoyl-CoA + chloride [Pseudomonas sp., Pseudomonas sp. CBS-3]
KM: 0.0037 mM for 4-chlorobenzoyl-CoA (wild-type enzyme, pH 7.5, 25°C) [Pseudomonas sp.]; 0.0066 mM for 4-chlorobenzoyl-CoA (mutant A112V, pH 7.5, 25°C) [Pseudomonas sp.]; 0.011 mM for 4-chlorobenzoyl-CoA (mutant Y65D, pH 7.5, 25°C) [Pseudomonas sp.]; 0.026 mM for 4-chlorobenzoyl-CoA (mutant G113A, pH 7.5, 25°C) [Pseudomonas sp.]; 0.062 mM for 4-chlorobenzoyl-CoA (mutant G113S, pH 7.5, 25°C) [Pseudomonas sp.]
kcat: 0.0000076 s-1 for 4-chlorobenzoyl-CoA (mutant F64P, pH 7.5, 25°C) [Pseudomonas sp.]; 0.000046 s-1 for 4-chlorobenzoyl-CoA (mutant G113N, pH 7.5, 25°C) [Pseudomonas sp.]; 0.00045 s-1 for 4-chlorobenzoyl-CoA (mutant G113S, pH 7.5, 25°C) [Pseudomonas sp.]; 0.008 s-1 for 4-chlorobenzoyl-CoA (mutant G113A, pH 7.5, 25°C) [Pseudomonas sp.]; 0.13 s-1 for 4-chlorobenzoyl-CoA (mutant A112V, pH 7.5, 25°C) [Pseudomonas sp.]; 0.44 s-1 for 4-chlorobenzoyl-CoA (mutant Y65D, pH 7.5, 25°C) [Pseudomonas sp.]; 0.6 s-1 for 4-chlorobenzoyl-CoA (wild-type enzyme, pH 7.5, 25°C) [Pseudomonas sp.]
Variants: A112S (site-directed mutagenesis, overexpression as insoluble protein) [Pseudomonas sp.]; A112V (site-directed mutagenesis, overexpression as soluble protein, reduced activity) [Pseudomonas sp.]; F64P (site-directed mutagenesis, overexpression as soluble protein, highly reduced activity) [Pseudomonas sp.]; G113A (site-directed mutagenesis, overexpression as soluble protein, highly reduced activity) [Pseudomonas sp.]; G113N (site-directed mutagenesis, overexpression as soluble protein, highly reduced activity) [Pseudomonas sp.]; G113S (site-directed mutagenesis, overexpression as soluble protein, highly reduced activity) [Pseudomonas sp.]; G115L (site-directed mutagenesis, overexpression as insoluble protein) [Pseudomonas sp.]; G115N (site-directed mutagenesis, overexpression as insoluble protein) [Pseudomonas sp.]; G115S (site-directed mutagenesis, overexpression as insoluble protein) [Pseudomonas sp.]; G115V (site-directed mutagenesis, overexpression as insoluble protein) [Pseudomonas sp.]; G63A (site-directed mutagenesis, overexpression as insoluble protein) [Pseudomonas sp.]; G63I (site-directed mutagenesis, overexpression as insoluble protein) [Pseudomonas sp.]; G63P (site-directed mutagenesis, overexpression as insoluble protein) [Pseudomonas sp.]; Y65D (site-directed mutagenesis, overexpression as soluble protein, slightly reduced activity) [Pseudomonas sp.]
pH optimum: 7.5 (assay at) [Pseudomonas sp.]
Temperature optimum: 25 °C (assay at) [Pseudomonas sp.]
Cloning: overexpression of wild-type and mutants in Escherichia coli [Pseudomonas sp.]
Purification: recombinant wild-type and mutants from Escherichia coli, to homogeneity [Pseudomonas sp.]
Names used: 4-CBA-CoA dehalogenase [Pseudomonas sp.]; 4-chlorobenzoyl-coenzyme A dehalogenase [Pseudomonas sp.]

Xu, D.; Guo, H.; Gao, J.; Cui, Q. A QM/MM study of a nucleophilic aromatic substitution reaction catalyzed by 4-chlorobenzoyl-CoA dehalogenase (2004), Chem. Commun. (Camb.), 2004, 892-893.
Organisms: Bacteria
Reaction and mechanism: 4-chlorobenzoyl-CoA + H2O = 4-hydroxybenzoyl CoA + chloride (specific for dehalogenation at the 4-position, can dehalogenate substrates bearing fluorine, chlorine, bromine and iodine in the 4-position, SNAr mechanism)
Natural substrates and products: 4-chlorobenzoyl-CoA + H2O -> 4-hydroxybenzoyl-CoA + chloride
KM: kinetics, thermodynamics

Lau, E.Y.; Bruice, T.C. The active site dynamics of 4-chlorobenzoyl-CoA dehalogenase (2001), Proc. Natl. Acad. Sci. USA, 98, 9527-9532.
Organisms: Pseudomonas sp., Pseudomonas sp. CBS-3
Reaction and mechanism: 4-chlorobenzoyl-CoA + H2O = 4-hydroxybenzoyl CoA + chloride (specific for dehalogenation at the 4-position, can dehalogenate substrates bearing fluorine, chlorine, bromine and iodine in the 4-position, SNAr reaction mechanism, the substrate is bound in the active site primariliy formed by 2 of 3 subunits, reaction is initiated by the nucleophilic attack at the C4 of the benzoyl group of the substrate by carboxylate of Asp145 to form a Meisenheimer intermediate, general base for the hydrolysis is His90, the benzoyl group is surrounded by F64, F82, W89, and W137, active site conformations of wild-type and mutant W137F) [Pseudomonas sp.]
Natural substrates and products: 4-chlorobenzoyl-CoA + H2O -> 4-hydroxybenzoyl-CoA + chloride [Pseudomonas sp., Pseudomonas sp. CBS-3]
Variants: W137F (structure and reaction simulations compared to the wild-type enzyme) [Pseudomonas sp.]
Names used: 4-CBA-CoA dehalogenase [Pseudomonas sp.]

Zhou, L.; Marks, T.S.; Poh, R.P.; Smith, R.J.; Chowdhry, B.Z.; Smith, A.R. The purification and characterisation of 4-chlorobenzoate:CoA ligase and 4-chlorobenzoyl CoA dehalogenase from Arthrobacter sp. strain TM-1 (2004), Biodegradation, 15, 97-109.
Organisms: Arthrobacter sp., Arthrobacter sp. TM-1
Substrates and products: 4-chlorobenzoyl-CoA + H2O -> 4-hydroxybenzoyl-CoA + chloride [Arthrobacter sp., Arthrobacter sp. TM-1]
KM: 0.009 mM for 4-chlorobenzoyl-CoA (30°C, pH 7.5) [Arthrobacter sp.]
kcat: 1 s-1 for 4-chlorobenzoyl-CoA (30°C, pH 7.5) [Arthrobacter sp.]
Specific activity: 3.61 µmol/min/mg (pH 7.5, 30°C) [Arthrobacter sp.]
Subunits: tetramer (4 * 33000, SDS-PAGE) [Arthrobacter sp.]
Molecular weight: 33000 Da (4 * 33000, SDS-PAGE) [Arthrobacter sp.]; 131000 Da (gel filtration) [Arthrobacter sp.]
pH optimum: 7.5 [Arthrobacter sp.]
pH range: 6-9.3 (pH 6.0: about 55% of maximal activity, pH 9.3: about 55% of maximal activity) [Arthrobacter sp.]
Temperature optimum: 45 °C [Arthrobacter sp.]
Temperature range: 15-55 °C (15°C: about 50% of maximal activity, 55°C: about 50% of maximal activity) [Arthrobacter sp.]
pI: 6.4 (isoelectric focusing) [Arthrobacter sp.]

Wu, J.; Xu, D.; Lu, X.; Wang, C.; Guo, H.; Dunaway-Mariano, D. Contributions of long-range electrostatic interactions to 4-chlorobenzoyl-CoA dehalogenase catalysis: a combined theoretical and experimental study (2006), Biochemistry, 45, 102-112.
Organisms: Pseudomonas sp.
Substrates and products: 4-chlorobenzoyl-CoA + H2O -> 4-hydroxybenzoyl-CoA + chloride
KM: 0.0037 mM for 4-chlorobenzoyl-CoA (pH 7.5, 25°C, wild-type enzyme)
kcat: 0.00015 s-1 for 4-chlorobenzoyl-CoA (pH 7.5, 25°C, mutant enzyme E232G); 0.6 s-1 for 4-chlorobenzoyl-CoA (pH 7.5, 25°C, wild-type enzyme)
Variants: E232D (mutant enzyme binds the substrate analogue 4-methylbenzoyl-CoA more tightly than does the wild-type dehalogenase. The kcat for 4-chlorobenzoyl-CoS conversion to product is reduced 10000fold in the mutant. Increased sibstrate binding, decreased ring polarization, and decreased catalytic efficiency indicate that the repositioning of the point charge in the Glu232Arg mutant might affect the orientation of the Arg145 carboxylate with respect to the aromatic ring)

Xu, D.; Guo, H. Electrostatic influence of active-site waters on the nucleophilic aromatic substitution catalyzed by 4-chlorobenzoyl-CoA dehalogenase (2005), FEBS Lett., 579, 4249-4253.
Organisms: Pseudomonas sp.
Protein: A5JTM5
Substrates and products: 4-chlorobenzoyl-CoA + H2O -> 4-hydroxybenzoyl-CoA + chloride (electrostatic influence of active-site waters on the nucleophilic aromatic substitution catalyzed by 4-chlorobenzoyl-CoA dehalogenase. A quantum mechanical/molecular mechanical simulation of the potential of mean force for the substitution step conforms the increased barrier height in the H90Q mutant and provides the increased barrier height in the H90Q mutant and provides evidence on the electrostatic influence of two-site waters on the rate-limiting barrier)